Pathway figure: Subcellular localization and proposed molecular mechanisms of ZNFX1
Paper: ZNFX1: a multifunctional modulator of the innate immune response. Li Yi Cheng, et al. Front Immunol. 2025;16(NA). PMC11959080, F2
Possible Homo sapiens genes, matched automatically to the figure's text: NLRP3, ZNFX1, MAVS

Caption: Subcellular localization and proposed molecular mechanisms of ZNFX1. (A) Under normal cellular conditions, ZNFX1 is diffusely localized throughout the cytoplasm. When cells are subjected to varying conditions, subcellular localization of ZNFX1 becomes altered. During dsRNA treatment, ZNFX1 localizes to the mitochondria through its interaction with MAVS. During arsenite treatment, ZNFX1 enriches in stress granules. During inflammasome activation, ZNFX1 localizes to NLRP3 inflammasomes and ASC specks. (B) ZNFX1 is proposed to function via three molecular mechanisms. (Left) ZNFX1 acts as a dsRNA sensor. It recognizes and binds intracellular viral dsRNA. Through its interaction with MAVS at the outer mitochondrial membrane, the downstream Type I interferon signaling pathway becomes activated. (Middle) ZNFX1 regulates host mRNA stability. It can either cause mRNA degradation as shown for several ISG mRNAs or promote mRNA stability in the case of Prkaa2 mRNA. (Right) ZNFX1 inhibits NLRP3 inflammasome activation. Binding of ZNFX1 to NLRP3 could prevent NLRP3 activation and formation of mature NLRP3 inflammasomes with ASC and Caspase 1, thereby inhibiting pyroptosis
